Insulin signalling KEGG pathway indicating up‐ and down‐regulated differentially expressed genes in livers of male and female MO‐F1 vs
Maternal obesity has sex‐dependent effects on insulin, glucose and lipid metabolism and the liver transcriptome in young adult rat offspring. Consuelo Lomas‐Soria, et al. J Physiol. 2018 Oct 1;596(19):4611-4628. PMC6166072, Figure 6

Insulin signalling KEGG pathway indicating up‐ and down‐regulated differentially expressed genes in livers of male and female MO‐F1 vs. C‐F1 analysed separately.

Possible Homo sapiens genes, matched automatically to the figure's text: CRK, FAS, PDK1, PDK2, INS, INSR, TSC2, TSC1, RHEB, BAD, MTOR, EIF4E, GRB2, ELK1, GOPC
